Causal activity model. Organism: Homo sapiens.

1. mRNA binding, enabled by PPHLN1 (part of HUSH complex) [PMID 39658355]
   occurs in: heterochromatin [PMID 26022416]
   part of: transposable element silencing by heterochromatin formation (part of negative regulation of gene expression, epigenetic) [PMID 39658355]
   directly positively regulates (+) step 2 (MPHOSPH8 histone H3K9me2/3 reader activity) [PMID 39658355]
2. histone H3K9me2/3 reader activity, enabled by MPHOSPH8 (part of HUSH complex) [PMID 20871592]
   occurs in: heterochromatin [PMID 20871592, PMID 28581500]
   part of: transposable element silencing by heterochromatin formation (part of negative regulation of gene expression, epigenetic) [PMID 29211708]
   directly positively regulates (+) step 3 (TASOR protein-macromolecule adaptor activity) [PMID 20871592]
3. protein-macromolecule adaptor activity, enabled by TASOR (part of HUSH complex) [PMID 33009411]
   occurs in: heterochromatin [PMID 28581500]
   part of: protein localization to heterochromatin (part of transposable element silencing by heterochromatin formation (part of negative regulation of gene expression, epigenetic)) [PMID 28581500]
   directly positively regulates (+) step 5 (MORC2 ATP-dependent chromatin remodeler activity) [PMID 33009411]; step 4 (SETDB1 histone H3K9 trimethyltransferase activity) [PMID 33009411]
4. histone H3K9 trimethyltransferase activity, enabled by SETDB1 [PMID 14536086]
   occurs in: chromatin [PMID 29234025]
   part of: transposable element silencing by heterochromatin formation (part of heterochromatin organization) [PMID 26022416]
5. ATP-dependent chromatin remodeler activity, enabled by MORC2 [PMID 23260667]
   occurs in: heterochromatin [PMID 28581500]
   part of: transposable element silencing by heterochromatin formation (part of constitutive heterochromatin formation) [PMID 28581500]

Gene products: MORC2, MPHOSPH8, PPHLN1, SETDB1, TASOR

Model: The HUSH complex mediates silencing of transposable elements (Human).